Energy Metabolism in Streptomyces albus J1074
Subsystem of Salb-GEM, a genome-scale metabolic model of Streptomyces albus J1074. It holds 1 reaction and 4 genes.
The model file names no subsystems; reactions are grouped by the subsystem or pathway that their identifiers have in BiGG, VMH, KEGG or MetaCyc, so a group may be only a fragment of its pathway.

- 2 H+ [extracellular] + Menaquinone 9 [cytoplasm] + Succinate [cytoplasm] → Fumarate [cytoplasm] + 2 H+ [cytoplasm] + Menaquinol 9 [cytoplasm]. succinate dehydrogenase (menaquione-9) (EC 1.3.99.1), encoded by (XNR_3934 and XNR_3933 and XNR_3936 and XNR_3935) or (XNR_3934 and XNR_3933 and XNR_3936 and XNR_3935). Included by getModelFromHomology

Genes: XNR_3934, XNR_3933, XNR_3936, XNR_3935